IL-33

Ligands:
- tozorakimab (antibody, binding; pIC50 10.1; human; PMID 37330528)
- HpARI (inhibitor, binding; pKd 6.6; human; PMID 29045903)
- HpARI (inhibitor, binding; pKd 9.2; mouse; PMID 29045903)